Molecular pathways of apoptosis and necroptosis
Molecular mechanisms of cell death in neurological diseases. Diane Moujalled, et al. Cell Death Differ. 2021 Jul;28(7):2029-2044. PMC8257776, F1

Intrinsic apoptosis signalling: in response to growth factor deprivation, DNA damage or oncogene activation, BH3-only pro-apoptotic proteins are induced transcriptionally or post-transcriptionally. The BH3-only proteins bind to and inhibit the anti-apoptotic BCL-2 proteins. This leads to release and activation of the effectors of cell death, BAX and BAK, which then oligomerise and promote mitochondrial outer membrane permeabilisation (MOMP), leading to release of apoptogenic factors, including cytochrome c and Smac/Diablo. This initiates a cascade of caspase activation, cleavage of hundreds of cellular proteins and consequent cell demolition. Death receptor induced (extrinsic) apoptosis signalling: stimulation of death receptors (members of the TNFR family with an intracellular death domain) by their cognate ligands (e.g. stimulation of FAS by FASL) results in adaptor protein (FADD, TRADD) mediated recruitment and activation of the initiator caspase, caspase-8 (in humans also caspase-10), which can then activate downstream effector caspases (caspases-3, -7), resulting in cell demolition (see above). The death receptor induced apoptosis pathway can connect to the intrinsic apoptotic pathway by proteolytic activation of the pro-apoptotic BH3-only protein BID (to generate tBID) by caspase-8. Necroptosis: the best characterised pathway triggering necroptosis is via TNFR1 stimulation. Upon binding of TNFα to TNFR1, cIAPs, RIPK1, TRAFs and TRADD are recruited to the intracellular part of TNFR1, forming the TNFR1 signalling complex I, which activates NFkB and AP1 transcription factors and thereby stimulates cell survival and proliferation. Upon deubiquitylation of RIPK1 by CYLD, RIPK1 can bind to TRADD, FADD and caspase-8 forming complex II which can drive caspase-8 mediated apoptosis (see above). In the absence of caspase-8 (genetic ablation or pharmacological inhibition) and the absence or inhibition of cIAP1/2, the necrosome (complex III) is formed where RIPK3 can phosphorylate MLKL, promoting its translocation to the plasma membrane where MLKL causes cell lysis, resulting in lytic cell death with release of DAMPs and PAMPs.

Text mining of the figure suggests these Homo sapiens genes: BID, BAX, CYLD, TRADD, FADD, MLKL
Text mining of the figure suggests these Mus musculus genes: Bid, Bax, Fasl, Fas, Cyld, Tradd, Fadd, Mlkl, Il1
